De novo synthesis of AMP

Organism: Gallus gallus
Source: Reactome R-GGA-421203; GO: AMP biosynthetic process (GO:0006167)

Parent pathway: Purine metabolism

AMP (adenosine monophosphate) is synthesized in two steps from IMP (inosine monophosphate). This process has not been studied in chickens but is inferred from well-studied human and rodent systems.

Steps in order:

Step 1. inosine 5'-monophosphate (IMP) + L-aspartate + GTP => adenylosuccinate + GDP + orthophosphate
Cytosolic ADSS catalyzes the reaction of inosine 5'-monophosphate (IMP), aspartate, and GTP to form adenylosuccinate, GDP, and orthophosphate. While a chicken cDNA capable of encoding an ADSS-like protein has been identified, this protein has not been characterized experimentally and this reaction is inferred from its better-studied mouse counterpart.
GTP + IMP + L-Asp -> ADS + Pi + GDP
Compartment: cytosol
Catalyst: ADSS (ADSS2), adenylosuccinate synthase activity (EC 6.3.4.4)
Where:
  L-Asp = L-aspartate(1-)
  ADS = N(6)-(1,2-dicarboxylatoethyl)-AMP(4-)
Follows, from another pathway: 5'-phosphoribosyl-5-formaminoimidazole-4-carboxamide (FAICAR) <=> inosine 5'-monophosphate + H2O (in De novo synthesis of IMP)
Leads to: step 2

Step 2. adenylosuccinate => adenosine 5'-monophosphate (AMP) + fumarate
Cytosolic ADSL catalyzes the cleavage of adenylosuccinate to form AMP and fumarate. The chicken ADSL gene has been cloned (Aimi et al. 1990) but its protein product has not been biochemically characterized and this reaction is inferred from its better-studied human counterpart.
ADS -> FUMA + AMP
Compartment: cytosol
Catalyst: ADSL, N6-(1,2-dicarboxyethyl)AMP AMP-lyase (fumarate-forming) activity (EC 4.3.2.2)
Where:
  FUMA = fumarate(2-)
Evidence (PubMed): 2111814

Participating genes (2): ADSL, ADSS2